EC 1.1.5.12: D-lactate dehydrogenase (quinone)

Class: Oxidoreductases (EC 1.-.-.-) > Acting on the CH-OH group of donors (EC 1.1.-.-) > With a quinone or similar compound as acceptor (EC 1.1.5.-)
Reaction catalysed:
- (R)-lactate + a quinone = a quinol + pyruvate
Rhea reactions: (R)-lactate + a quinone = a quinol + pyruvate (RHEA:51468)
Comments:
- The enzyme is a peripheral membrane dehydrogenase that participates in respiration.
- Electrons derived from D-lactate oxidation are transferred to the membrane soluble quinone pool.
Cofactors recorded on its proteins: FAD (3)

Swiss-Prot proteins (3 in 3 organisms):
- Corynebacterium glutamicum (strain ATCC 13032 / DSM 20300 / JCM 1318 / BCRC 11384 / CCUG 27702 / LMG 3730 / NBRC 12168 / NCIMB 10025 / NRRL B-2784 / 534): dld (Q8NRY8)
- Escherichia coli (strain K12): dld (P06149)
- Haemophilus influenzae (strain ATCC 51907 / DSM 11121 / KW20 / Rd): dld (P45295)
